Monoamine transporter subfamily
Class: transporter

Members:
1. NET: SLC6A2 (solute carrier family 6 member 2)
2. DAT: SLC6A3 (solute carrier family 6 member 3)
3. SERT: SLC6A4 (solute carrier family 6 member 4)